# ATG12
Organism: Homo sapiens

Complexes listed under this subunit:
1. ATG5-ATG12-TECPR1 complex: ATG12, TECPR1, ATG5 [ComplexPortal; PMID 14755292, 25787994; PDB:4tq1]
2. ATG12-ATG5-ATG16L2 complex: ATG12, ATG16L2, ATG5 [ComplexPortal; PMID 12665549, 14755292, 24553140]
3. Apg12p/Apg5p/Apg16 multimeric complex: ATG12, ATG5 [Compleat, ComplexPortal, SPIKE; PMID 12665549, 14755292, 11897782, 24553140]